Proposed metabolic pathway of psilocybin and its active metabolite psilocin
In vitro and in vivo metabolism of psilocybin’s active metabolite psilocin. Jan Thomann, et al. Front Pharmacol. 2024;15(NA). PMC11089204, F5

Proposed metabolic pathway of psilocybin and its active metabolite psilocin. Intermediate metabolites are shown in brackets, while putative or not structurally confirmed metabolites are shown in a dotted frame. Metabolites that were only detected in mice are shaded in blue. Major metabolic pathways are marked with bold arrows, while proposed enzymes catalyzing these reactions are indicated next to the arrows. 4-HIA, 4-hydroxyindole-3-acetaldehyde; 4-HIAA, 4-hydroxyindole-3-acetic acid; 4-HTP, 4-hydroxytryptophol; ADH, alcohol dehydrogenase; ALDH, aldehyde dehydrogenase; MAO-A, monoamine oxidase A; UGT, UDP-glucuronosyl transferase

Candidate Homo sapiens genes, from OCR of the figure and alias matching: UGT1A10, UGT1A9, MICE, CYP2D6
